# L3MBTL1
Organism: Homo sapiens
Identifier: Q9Y468
Protein name: Lethal(3)malignant brain tumor-like protein 1

Regulation collected from pathway and interaction resources:
SVIP (Small VCP/p97-interacting protein) inhibits L3MBTL1 [SIGNOR; PMID 29018219]
Binding partners, no direction known: H1-5 [HINT, HPRD; PMID 18042461, 17540172]; H3C3 [DOMINO, Lit-BM-17, SPIKE; PMID 16415788]; H4C6 [DOMINO, HINT, HPRD, IntAct, Lit-BM-17, SPIKE; PMID 16415788, 17540172, 18026117]; L3MBTL1 [HINT, HPRD; PMID 12842041, 18026117, 20870725, 21417280, 12588862]; MCM2 [HINT, IntAct; PMID 21149733, 33961781]

Intercellular roles and location: intracellular